Increase, Inflammation
Key event 149, AOP-Wiki

Level of organisation: Cellular
Cell type: eukaryotic cell
Component: process inflammatory response (GO:0006954), action increased
Upstream events: Release, Cytokine; Increase, Cytotoxicity (epithelial cells); Increase, Transforming growth factor-beta signaling; Airway epithelial injury; Activation, AhR; Increase, Oxidative Stress; Lysolecithin, increased; Increase, Progesterone resistance; TRPA1 activation, TRPA1 Receptor
Downstream events: Cholestasis, Pathology; Increase, Regenerative cell proliferation (forestomach epithelial cells); Epithelial Mesenchymal Transition; Fibroproliferative airway lesions; Increased, Invasion; Increase, angiogenesis; Increase, Cell death; General Apoptosis; Demyelination, increased; Oligodendrocyte death, increased; Endometriosis; Increase, Transforming growth factor-beta signaling
Taxa (evidence): Homo sapiens (high), Mus musculus (high), Rattus norvegicus (high)
Life stages: All life stages (high)
Sex: Unspecific (high)

Part of:
- Cholestatic Liver Injury induced by Inhibition of the Bile Salt Export Pump (ABCB11) (AOP 27, as key event)
- Epithelial cytotoxicity leading to forestomach tumors (in mouse and rat) (AOP 115, as key event)
- Peroxisome proliferator-activated receptors γ inactivation leading to lung fibrosis (AOP 206, as key event)
- α-diketone-induced bronchiolitis obliterans (AOP 280, as key event)
- Activation of the AhR leading to metastatic breast cancer (AOP 439, as key event)
- DNA adduct formation leading to kidney failure (AOP 472, as key event)
- Reactive Oxygen Species (ROS) formation leads to cancer via inflammation pathway (AOP 505, as key event)
- Inhibition of neuropathy target esterase leading to delayed neuropathy via increased inflammation (AOP 544, as key event)
- AhR activation leading to endometriosis (AOP 577, as key event)
- Binding and activation of AhR lead to cardiovascular aging (AOP 645, as key event)
- Activation of Transient Receptor Potential A1 (TRPA1) Leading to Pulmonary Fibrosis (AOP 655, as key event)

How it works:
Inflammation is complex to define.
Villeneuve et al. (2018) analyzed the varied biological responses, provided guidance to simplify the process representing inflammation in adverse outcome pathways, and recommended 3 key steps: 1. Tissue resident cell activation 2. Increased Pro-inflammatory mediators 3. Leukocyte recruitment/activation. Tissue resident cell activation generally occurs when healthy tissue is exposed to a stressor, or when damage occurs, initiating a signal response of pro-inflammatory mediators (ex. cytokines). Pro-inflammatory mediators result in the production of lipids and proteins, signaling, and initiate leukocyte recruitment/activation. Leukocyte recruitment/activation initiate inflammation and other morphological changes.
In cancer, inflammation is a cascade of events created by the host in response to the spread of the cancer (Coussens and Werb, 2002). In response to an injury or the presence of cancer, the host heals itself through inflammation. Indeed, the activation and the migration of leukocytes (neutrophils, monocytes and eosinophils) to the wound induces the healing process. These inflammatory cells provide an extracellular matrix that forms upon which fibroblast and endothelial cells proliferate and migrate in order to recreate a normal environment. Damage to the epithelial layer initiate inflammatory reactions (Palmer et al. 2011). In cancer, this inflammatory state induces cell proliferation, increases the production of reactive oxygen species leading to oxidative DNA damage, and reduces DNA repair (Coussens and Werb, 2002). For review of inflammation caused by microplastics in mammals, see Wright and Kelly (2017).
Inflammation can be defined as the response of the organism to a tissue injury (Coussens). Indeed, in order to heal this injury, a multitude of chemical signals initiate and maintain a host response. Leukocytes (neutrophils, monocytes and eosinophils) are recruited to the site of the damage through the attraction by chemokines (TNF-α (tumour necrosis factor-α), interleukines…). A provisional extracellular matrix (ECM) is created, and fibroblast and endothelial cells proliferate and migrate to it. Wound healing is an example of physiological inflammation and is self-limiting (Coussens). In case of a dysregulation, inflammation can lead to pathologies. Inflammation can be caused by physical injury, ischemic injury, infection, exposure to toxins, or other types of trauma (Singh).
Inflammation was described as one of the hallmarks of cancer by Hannahan et al. as a response to tumor invasion through mainly two mechanisms: promoting genetic instatbility and supply pro-tumorogenic factors.
First, inflammation in cancer promotes genetic instability (Mantovani, colotta). Macrophages, in contact with the inflammatory site can be responsible of a reactive stress oxygen reaction (ROS) (Maeda, Pollard, Grivennikov). Indeed, they generate high levels of reactive oxygen and nitrogen species which produce mutagenic agents (peroxynitrite), which in turn causes DNA mutations.
Second, in inflammation, the tumor micro environment plays a critical role (Coussens). Indeed, in can supply growth factors, survival factors, proangiogenic factors, extracellular matrix-modifying enzymes that facilitate angiogenesis, invasion, and metastasis, and inductive signals that lead to activation of EMT and other hallmark-facilitating programs (Hannahan). For example, macrophages can become tumor associated macrophage which promote cell proliferation, angiogenesis, and invasion (Singh, Lin, Qian).
Moreover, chronic inflammation can also lead to tumorigenesis (Karin, Singh). Indeed, since 1863, Virchow has hypothesized that chronic inflammation causes cell proliferation (Balkwill). According to Aggarwall, several pro-inflammatory markers such as TNF and members of its superfamily, IL-1alpha, IL-1beta, IL-6, IL-8, IL-18, chemokines, MMP-9, VEGF, COX-2, and 5-LOX mediate suppression of apoptosis, proliferation, angiogenesis, invasion, and metastasis (Aggarwal).

How it is measured or detected:
Inflammation is generally detected in histopathological examination of organs (ex. liver, intestines) or in changes in gene expression (ex. interleukins). Activation of the innate immune response and the release of various inflammatory cytokines can also be assessed (Flake and Morgan, 2017).
Several assays can be used to measure inflammation:
- Histopathology on samples. Several scoring tools exist (Goeboes)
- Measuring chemokines in the blood (ELISA, multiplex bead assays : interleukines (IL1, IL6), TNF, interferon… ) (Brenner) and histopathology samples
- Measuring Prostaglandin levels, COX-2 (ELISA
Liquid chromatography/tandem mass spectrometry, IHC)
- Transcription factors : STAT3 Activation, NF-κB Activation (ELISA
RtPCR to measure mRNA
- Biomarkers (white cell count, CRP) ratios, and predictive score using
- Measuring ROS(DCFDA, horseradish peroxidase (HRP)-oxidizing substrates, SOD-inhibitable reduction of cytochrome c) (Murphy).
Methods are extensively reviewed in Marchand et al and Murphy et al.

Taxonomic applicability:
Taxonomic: appears to be present broadly, with representative studies focused on mammals (humans, lab mice, lab rats).
Extensive data exists on the presence of inflammation in human (Coussens, Aggarwal, Hannhan, Mantovani..) In human, many examples of chronic inflammation leading to cancer or cancer progression exist. For instance, Helicobacter pylori infection leads to gut cancer (Wang).

References:
Flake, G.P., and Morgan, D.L. 2017. Pathology of diacetyl and 2,3-pentanedione airway lesions in a rat model of obliterative bronchiolitis. Toxicology, 388, 40–47. https://doi.org/10.1016/j.tox.2016.10.013
Palmer, S.M., Flake, G.P., Kelly, F.L., Zhang, H.L., Nugent, J.L., Kirby, P.J., Zhang, H.L., Nugent, J.L., Kirby, P.J., Foley, J.F., Gwinn, W.M., and Morgan, D.L. 2011. Severe airway epithelial injury, aberrant repair and Bronchiolitis obliterans develops after diacetyl instillation in rats. PLoS ONE, 6(3). https://doi.org/10.1371/journal.pone.0017644
Wang F, Meng W, Wang B, Qiao L. Helicobacter pylori-induced gastric inflammation and gastric cancer. Cancer Lett. 2014 Apr 10;345(2):196-202. doi: 10.1016/j.canlet.2013.08.016. Epub 2013 Aug 24. PMID: 23981572.
Naylor MS, Stamp GW, Foulkes WD, Eccles D, Balkwill FR. Tumor necrosis factor and its receptors in human ovarian cancer. Potential role in disease progression. J Clin Invest. 1993;91:2194–206.
Coussens L.M. and Werb Z. Inflammation and cancer. Nature. 2002 Dec 19-26;420(6917):860-7. doi: 10.1038/nature01322. PMID: 12490959; PMCID: PMC2803035.
Wright, S.L. and Kelly, F.J. 2017. Plastic and human health: a micro issue? Enviromental Science and Technology 51: 6634-6647.
Villeneuve, D.L., Landesmann, B., Allavena, P., Ashley, N., Bal-Price, A., Corsini, E., Halappanavar, S., Hussell, T., Laskin, D., Lawrence, T., Nikolic-Paterson, D., Pallary, M., Paini, A., Pietrs, R., Roth, R., and Tschudi-Monnet, F. 2018. Toxicological Sciences 163(2): 346-352.
Qian BZ, Pollard JW. Macrophage diversity enhances tumor progression and metastasis. Cell. 2010 Apr 2;141(1):39-51. doi: 10.1016/j.cell.2010.03.014. PMID: 20371344; PMCID: PMC4994190.
Hanahan D, Weinberg RA. Hallmarks of cancer: the next generation. Cell. 2011 Mar 4;144(5):646-74. doi: 10.1016/j.cell.2011.02.013. PMID: 21376230.
Karin M. Nuclear factor-kappaB in cancer development and progression. Nature. 2006;441:431–6.
Aggarwal BB, Shishodia S, Sandur SK, Pandey MK, Sethi G. Inflammation and cancer: How hot is the link? Biochem Pharmacol. 2006;72:1605–21
Singh N, Baby D, Rajguru JP, Patil PB, Thakkannavar SS, Pujari VB. Inflammation and cancer. Ann Afr Med. 2019 Jul-Sep;18(3):121-126. doi: 10.4103/aam.aam_56_18. PMID: 31417011; PMCID: PMC6704802.
Coussens LM, Werb Z. Inflammation and cancer. Nature. 2002;420:860–7
Balkwill F, Mantovani A. Inflammation and cancer: back to Virchow? Lancet. 2001;357:539–545
Mantovani A, Allavena P, Sica A, Balkwill F. Cancer-related inflammation. Nature. 2008;454:436–44
Cancer-related inflammation, the seventh hallmark of cancer: Links to genetic instability.
Maeda H, Akaike T. Nitric oxide and oxygen radicals in infection, inflammation, and cancer. Biochemistry (Mosc) 1998;63:854–65.
Pollard JW. Tumour-educated macrophages promote tumour progression and metastasis. Nat Rev Cancer. 2004;4:71–8
Lin, Y., Xu, J. & Lan, H. Tumor-associated macrophages in tumor metastasis: biological roles and clinical therapeutic applications. J Hematol Oncol 12, 76 (2019). https://doi.org/10.1186/s13045-019-0760-3
Grivennikov SI, Greten FR, Karin M. Immunity, inflammation, and cancer. Cell. 2010 Mar 19;140(6):883-99. doi: 10.1016/j.cell.2010.01.025. PMID: 20303878; PMCID: PMC2866629.
Murphy, M.P., Bayir, H., Belousov, V. et al. Guidelines for measuring reactive oxygen species and oxidative damage in cells and in vivo. Nat Metab 4, 651–662 (2022). https://doi.org/10.1038/s42255-022-00591-z
Geboes K, Riddell R, Öst A, et al
A reproducible grading scale for histological assessment of inflammation in ulcerative colitis
Gut 2000;47:404-409.
Brenner DR, Scherer D, Muir K, Schildkraut J, Boffetta P, Spitz MR, Le Marchand L, Chan AT, Goode EL, Ulrich CM, Hung RJ. A review of the application of inflammatory biomarkers in epidemiologic cancer research. Cancer Epidemiol Biomarkers Prev. 2014 Sep;23(9):1729-51. doi: 10.1158/1055-9965.EPI-14-0064. Epub 2014 Jun 24. PMID: 24962838; PMCID: PMC4155060.